MNXR168334: protein arginine phosphatase

Reaction: L-arginyl-[protein] (MNXM1090164) + phosphate (MNXM9) = N(omega)-phospho-L-arginyl-[protein] (MNXM1090165) + H2O (WATER)
Not balanced or not checked.
EC numbers: 3.9.1.2 (protein arginine phosphatase)

The same reaction in each source database:
- Rhea 43380: N(omega)-phospho-L-arginyl-[protein] + H2O = L-arginyl-[protein] + phosphate
